Miscellaneous in an unnamed organism
Subsystem of Jerby2010_Liver_Metabolism (BioModels MODEL1009150002), a genome-scale metabolic model of an unnamed organism. It holds 8 reactions and 27 genes.

1. inorganic diphosphatase, nuclear (PPAn), EC 3.6.1.1
   H2O + Diphosphate -> H+ + 2 Phosphate  (nucleus)

2. alcohol dehydrogenase (methanol) (ALCD1), EC 1.1.1.244
   Methanol + NAD+ <-> Formaldehyde + H+ + NADH  (cytoplasm)
   Genes: (131.1) or (130.1) or (126.1 and 124.1) or (128.1) or (125.1) or (137872.1) or (125.1 and 124.1) or (284273.1) or (124.1) or (125.1 and 126.1) or (284273.2) or (127.1) or (126.1)

3. carboxylic acid dissociation (H2CO3D)
   CO2 + H2O <-> carbonic acid  (cytoplasm)
   Genes: (761.1) or (771.1) or (377677.1) or (762.1) or (766.2) or (23632.1) or (766.1) or (771.2) or (759.1) or (768.1) or (760.1)

4. carboxylic acid dissociation (H2CO3D2)
   H+ + Bicarbonate <-> carbonic acid  (cytoplasm)

5. Peroxidase (multiple substrates) (PRDXl), EC 1.11.1.21, 1.11.1.6, 1.11.1.7
   Hydrogen peroxide + Methanol -> Formaldehyde + 2 H2O  (lysosome)
   Genes: 4353.1

6. inorganic diphosphatase, endoplasmic reticulum (PPAer), EC 3.6.1.1
   H2O + Diphosphate -> H+ + 2 Phosphate  (endoplasmic_reticulum)
   Genes: (2538.1) or (92579.1) or (57818.1)

7. carboxylic acid dissociation (H2CO3Dm)
   CO2 + H2O <-> carbonic acid  (mitochondrion)
   Genes: (763.1) or (11238.1)

8. carboxylic acid dissociation, mitochondrial (H2CO3D2m)
   H+ + Bicarbonate <-> carbonic acid  (mitochondrion)